A compound

## Properties
Formula: C8H7NS
Exact mass: 149.0299
Mol weight: 149.22

## Reactions
this compound <=> Benzyl isothiocyanate (R04010, EC 5.99.1.1)
Phenyl-N-(sulfonatooxy)methanimidothioate <=> this compound + Sulfate (R13132, EC 4.8.1.7)

## Pathways
Glucosinolate biosynthesis (map00966)
Biosynthesis of secondary metabolites (map01110)

Name of this compound: Benzyl thiocyanate
KEGG compound C02660

## Cross-references
CAS: 3012-37-1
PubChem: 5633
ChEBI: 16017
NIKKAJI: J7.663E
